Text mining of the figure suggests these Homo sapiens genes: IKBKB, TNF, IKBKG, CHUK, IL6, PTPN5, CCL5, NFKB1

Caption: (A) Under normal conditions (for example, when IL-1β or TNF-α [represented by the circle and triangle] binds to its respective receptor, IL-1R or TNFR1 or TNFR2, or when HCMV initially binds to the target cell through glycoprotein binding to EGFR and cellular integrins), a signal transduction pathway is initiated converging on the IKK complex. This in turn results in serine phosphorylation of IκBα, leading to its ubiquitination and degradation, thus freeing NF-κB to translocate to the nucleus and transactivate high levels of proinflammatory cytokine genes such as IL-6, CCL5, and TNF-α. (B) Late during HCMV infection, once the US5-1 and UL112-3p miRNAs are produced, there will be the targeted reduction in the expression of IKKα and IKKβ gene products through binding of the miRNAs to the 3′ untranslated region of both mRNAs. For simplicity, in the figure this is represented as direct targeting of the IKKs. By decreasing IKKα and IKKβ expression, HCMV blocks or downregulates IκBα degradation. Consequently, only low levels of NF-κB can translocate to the nucleus, and thus, only low levels of proinflammatory cytokine genes will be transactivated. In addition to a reduction in the transactivation of proinflammatory genes due to the internal stimuli of the ongoing infection, there will also be diminished IKK signaling due to any external stimuli such as that provided by the addition of IL-1β or TNF-α to infected cells.
Paper: New Mechanism by Which Human Cytomegalovirus MicroRNAs Negate the Proinflammatory Response to Infection. Andrew D. Yurochko. mBio. 2017 Mar-Apr;8(2):e00505-17. PMC5395671, F1
Pathway figure: New Mechanism by Which Human Cytomegalovirus MicroRNAs Negate the Proinflammatory Response to Infection
